Drug: Zinc sulfate hydrate (JP19)
KEGG drug D01081
Also called: Zinc sulfate heptahydrate; Ophthazinc T (TN)

## Properties
  Formula: SO4. 7H2O. Zn
  Exact mass: 285.9548
  Mol weight: 287.55

## Efficacy
  Astringent (ophthalmic)

## Classification
  Anatomical Therapeutic Chemical (ATC) classification > A ALIMENTARY TRACT AND METABOLISM > A12 MINERAL SUPPLEMENTS > A12C OTHER MINERAL SUPPLEMENTS > A12CB Zinc > A12CB01 Zinc sulfate
  Anatomical Therapeutic Chemical (ATC) classification > B BLOOD AND BLOOD FORMING ORGANS > B05 BLOOD SUBSTITUTES AND PERFUSION SOLUTIONS > B05X I.V. SOLUTION ADDITIVES > B05XA Electrolyte solutions > B05XA18 Zinc sulfate
  Classification of Japanese OTC drugs > Agents for ophthalmologic use > 62 General eye drops
  Drugs listed in the Japanese Pharmacopoeia > Chemicals

## Comment
  ATC code: A12CB01 B05XA18
  Chemical structure group: DG00138
  Product (DG00138): D01081<US> D06371<US>
  Product (mixture): D04875<JP> D04880<JP> D04956<JP>

## Cross-references
  CAS: 7446-20-0
  PubChem: 7848144
  ChEBI: 32312
  LigandBox: D01081
  J-GLOBAL: J203.703C
